Automatic matches of the figure's words to Homo sapiens gene names (unchecked): PAK1IP1, ATR, MDM2, BMI1, SMAD4, SMAD3, MAX, CDC25A, CDK2, NRG1, SIN3A, SUV39H1

Caption: Ingenuity Pathway Analysis (IPA) diagram of the cell cycle control pathway. IPA software was used to identify pathways that are enriched in the set of 1,433 genes that were present in three of three biological replicates for WT-infected TIVE-EX-LTC cells. Genes that are targeted by KSHV miRNAs are highlighted in purple. Ovals, transcription regulators; downward-pointing triangles, kinases; upward-pointing triangles, phosphatases; dotted squares, growth factors; circles, other; double-walled shapes, complexes/groups; diamonds, enzymes. TGF-β, transforming growth factor β; HDAC, histone deacetylase.
Paper: Modified Cross-Linking, Ligation, and Sequencing of Hybrids (qCLASH) Identifies Kaposi's Sarcoma-Associated Herpesvirus MicroRNA Targets in Endothelial Cells. Lauren A. Gay, et al. J Virol. 2018 Apr 15;92(8):e02138-17. PMC5874430, F10
Pathway figure: Ingenuity Pathway Analysis (IPA) diagram of the cell cycle control pathway
